Pathway figure: Yeast as a Model to Unravel New BRCA2 Functions in Cell Metabolism
Paper: Yeast as a Model to Unravel New BRCA2 Functions in Cell Metabolism. Alessandra Costanza, et al. Front Oncol. 2022;12:908442. PMC9207209, F3
Candidate Homo sapiens genes, from OCR of the figure and alias matching: PGM2, PGK1, ENO1, ENO2, COX5A, HAP1, CYC1, IDH1, MT-CO1, COX5B, ACO1, ACO2

Caption: Metabolic pathways affected by BRCA2 expression in yeast cells undergoing AA-RCD as inferred from RNA-seq transcriptomic profiling. (A) 25 genes up-regulated in central carbon metabolism pathways, i.e., glycolysis, pentose phosphate pathway (PPP), Krebs cycle and oxidative phosphorylation (OXPHOS) are displayed in red. 23 genes down-regulated in Krebs cycle and OXPHOS are indicated in blue. (B) Mitochondrial RTG pathway target genes up-regulated in the cytosol, mitochondria and peroxisomes of AA-RCD cells expressing BRCA2 are displayed in red. Also included in the display in blue 8 genes downregulated in Krebs cycle as in (A). (C) Krebs cycle and OXPHOS flux from glucose is strongly repressed (broken line) whereas glycolytic and PPP flux increases in yeast cells expressing BRCA2 en route to death.
